Predicted co-regulation of genes in the TGFB signaling pathway targeted by upregulated miRNAs in WAT during torpor
Expression Profiling and Structural Characterization of MicroRNAs in Adipose Tissues of Hibernating Ground Squirrels. Cheng-Wei Wu, et al. Genomics Proteomics Bioinformatics. 2014 Dec;12(6):284-291. PMC4411486, F4

Predicted co-regulation of genes in the TGFβ signaling pathway targeted by upregulated miRNAs in WAT during torpor. Genes targeted by miRNAs miR-143, miR-200a and miR-519d are highlighted with a bolded red box.

Text mining of the figure suggests these Homo sapiens genes: SMAD4, IFNG, CUL1, SKP1, RHOA, INHBA, NODAL
Text mining of the figure suggests these Mus musculus genes: Smad4, Ifng, Cul1, Skp1, Rhoa, Inhba, Nodal
